tetrapyrrole biosynthesis II (from glycine)

Organism: Saccharomyces cerevisiae S288C
Source: YeastCyc 27.5

Identifier: PWY-5189
Pathway class: Tetrapyrrole Biosynthesis
Part of: superpathway of heme b biosynthesis from glycine
Linked pathways: uroporphyrinogen-III -> siroheme biosynthesis -> heme b biosynthesis I (aerobic)
Evidence: experimental
References: PMID 7597845

Summary:
Tetrapyrroles, such as heme, siroheme, chlorophyll, and cobalamin (vitamin B12) function as cofactors in a variety of essential biological processes. Tetrapyrroles are comprised of four pyrrole rings linked together by single-carbon bridges in a linear or cyclic fashion. The cyclic tetrapyrroles heme and siroheme contain an iron-atom coordinated in their central cavity and function in respiration and sulfur assimilation, respectively. Saccharomyces cerevisiae synthesize heme and siroheme de novo via a common pathway up to the intermediate uroporphyrinogen III; oxidative decarboxylation of uroporphyrinogen III leads to the synthesis of heme while its methylation leads to siroheme synthesis.

The first committed precursor in the biosynthesis of tetrapyrroles is the 5-carbon compound 5-aminolevulinic acid (ALA) [PMID 2077690]. Animals, fungi, apicomplexan protozoa (such as the malaria parasite Plasmodium falciparum) and photosynthetic bacteria, synthesize ALA from succinyl CoA and glycine [PMID 2789025, 15144063], while higher plants and other bacteria (including Escherichia coli) synthesize ALA from glutamate [PMID 2789025, 2077690]. 

In Saccharomyces cerevisiae, HEM1 encodes for ALA synthase, the enzyme catalyzing the first committed step in the biosynthesis of tetrapyrroles [PMID 6381051]. Pyridoxal 5'-phosphate is an essential factor for Hem1p [PMID 6381051]. The second step, the condensation of ALA to form the pyrrole porphobilinogen, is catalyzed by ALA dehydratase (also known as porphobilinogen synthase; EC 4.2.1.24), a homo-octameric enzyme encoded by HEM2 [PMID 2204246]. Hem3p and Hem4p catalyze the third and fourth steps, respectively. HEM3 encodes for porphobilinogen deaminase (also known as hydroxymethylbilane synthase; EC 2.5.1.61), the enzyme catalyzing the condensation of four molecules of 4-porphobilinogen to form the linear tetrapyrrole hydroxymethylbilane [PMID 1508149], and HEM4 encodes for uroporphyrinogen III synthase (UROS; EC 4.2.1.75), the enzyme catalyzing the cyclization of hydroxymethylbilane and rearrangement of the fourth pyrrole to form the important intermediate uroporphyrinogen III [PMID 7597845]. In the absence of UROS, the linear tetrapyrrole hydroxymethylbilane undergoes non-enzymatic cyclization without rearrangement of the fourth pyrrole ring to form uroporphyrinogen I, which is not an intermediate in the synthesis of biological tetrapyrroles. Uroporphyrinogen III is a major branch point intermediate leading to biosynthesis of different tetrapyrrole-derived compounds, such as siroheme, heme, cobalamin (vitamin B12), and the methanogenic coenzyme F430 [PMID 2077690]. S. cerevisiae is not believed to synthesize cobalamin de novo [PMID 9003798, 10051442].

Steps:
1. H+ + glycine + succinyl-CoA => CO2 + coenzyme A + 5-aminolevulinate (EC 2.3.1.37; 5-AMINOLEVULINIC-ACID-SYNTHASE-RXN)
   enzyme: 5-aminolevulinate synthase, encoded by HEM1 (YDR232W)
2. 2 5-aminolevulinate => H+ + 2 H2O + porphobilinogen (EC 4.2.1.24; PORPHOBILSYNTH-RXN)
   enzyme: delta-aminolevulinate dehydratase, encoded by HEM2 (YGL040C)
3. H2O + 4 porphobilinogen => 4 ammonium + preuroporphyrinogen (EC 2.5.1.61; OHMETHYLBILANESYN-RXN)
   enzyme: porphobilinogen deaminase, encoded by HEM3 (YDL205C); evidence: PMID 1508149
4. preuroporphyrinogen => H2O + uroporphyrinogen-III (EC 4.2.1.75; UROGENIIISYN-RXN)
   enzyme: uroporphyrinogen III synthase, encoded by HEM4 (YOR278W)

Genes (4): HEM1, HEM2, HEM3, HEM4
